Type: chemical
Organism: Homo sapiens

Targets:
- [this chemical] down-regulates the activity of ALOX5 by chemical inhibition. PMID 1848634

Regulator: zileuton
Identifier: CHEBI:10112